# Chalcolactone
KEGG compound C18848

[Properties]
  Formula: C20H30O5
  Exact mass: 350.2093
  Mol weight: 350.4492

[Classification]
  Lipids > PK  Polyketides > PK04 Macrolides and lactone polyketides

[Cross-references]
  PubChem: 124489520
  ChEBI: 82007
